Organism: Homo sapiens
Source: DGIdb, functional category of intercellular communication

Members (377):
ALG10, ANK2, ANK3, ANO1, ANO2, ANO6, ANXA9, AOC1, ARRB1, ARRB2, ASIC1, ASIC2, ASIC3, ASIC4, ASIC5, BEST1, BEST2, BEST3, BEST4, CABP1, CACNA1A, CACNA1B, CACNA1C, CACNA1D, CACNA1E, CACNA1F, CACNA1G, CACNA1H, CACNA1I, CACNA1S, CACNA2D1, CACNA2D2, CACNA2D3, CACNA2D4, CACNB1, CACNB2, CACNB4, CACNG1, CACNG2, CACNG3, CACNG4, CACNG5, CACNG6, CACNG7, CACNG8, CALHM1, CALHM2, CALHM3, CALHM4, CALHM5
CALHM6, CAMK2D, CASK, CATSPER1, CATSPER2, CATSPER3, CATSPER4, CFTR, CHRFAM7A, CHRNA1, CHRNA10, CHRNA2, CHRNA3, CHRNA4, CHRNA5, CHRNA6, CHRNA7, CHRNA9, CHRNB1, CHRNB2, CHRNB3, CHRNB4, CHRND, CHRNE, CHRNG, CLCA4, CLCN1, CLCN2, CLCN5, CLCNKA, CLCNKB, CLDN10, CLDN17, CLDN4, CLIC1, CLIC2, CLIC5, CNGA1, CNGA2, CNGA3, CNGA4, CNGB1, CNGB3, CRISP2, CRISP3, DCD, DLG2, DLGAP2, DLGAP3, DLGAP4
ENKUR, ESRRB, FXYD1, FXYD4, FXYD5, FXYD6, FXYD6P3, FXYD7, GABBR2, GABRA1, GABRA2, GABRA3, GABRA4, GABRA5, GABRA6, GABRB1, GABRB2, GABRB3, GABRD, GABRE, GABRG1, GABRG2, GABRG3, GABRP, GABRQ, GABRR1, GABRR2, GABRR3, GJC1, GLRA1, GLRA2, GLRA3, GLRB, GRIA1, GRIA2, GRIA3, GRIA4, GRID1, GRID2, GRIK1, GRIK2, GRIK3, GRIK4, GRIK5, GRIN1, GRIN2A, GRIN2B, GRIN2C, GRIN2D, GRIN3A
GRIN3B, HCN1, HCN2, HCN3, HCN4, HTR3A, HTR3B, HTR3C, HTR3D, HTR3E, IL16, IPPK, JPH2, KBTBD13, KCNA1, KCNA10, KCNA2, KCNA3, KCNA4, KCNA5, KCNA6, KCNA7, KCNAB1, KCNB1, KCNB2, KCNC1, KCNC2, KCNC3, KCNC4, KCND1, KCND2, KCND3, KCNE1, KCNE2, KCNE3, KCNE4, KCNE5, KCNF1, KCNG1, KCNG2, KCNG3, KCNG4, KCNH1, KCNH2, KCNH3, KCNH4, KCNH5, KCNH6, KCNH7, KCNH8
KCNIP1, KCNIP2, KCNIP4, KCNJ1, KCNJ10, KCNJ11, KCNJ12, KCNJ13, KCNJ14, KCNJ15, KCNJ16, KCNJ18, KCNJ2, KCNJ3, KCNJ4, KCNJ5, KCNJ6, KCNJ8, KCNJ9, KCNK1, KCNK10, KCNK12, KCNK13, KCNK15, KCNK16, KCNK17, KCNK18, KCNK2, KCNK3, KCNK4, KCNK5, KCNK6, KCNK7, KCNK9, KCNMA1, KCNMB1, KCNMB2, KCNMB3, KCNMB4, KCNN1, KCNN2, KCNN3, KCNN4, KCNQ1, KCNQ2, KCNQ3, KCNQ4, KCNQ5, KCNS1, KCNS2
KCNS3, KCNT1, KCNT2, KCNU1, KCNV1, KCNV2, KCTD3, LRRC26, LRRC38, LRRC52, LRRC55, LRRC8A, LRRC8B, LRRC8C, LRRC8D, LRRC8E, MCOLN1, MCOLN2, MCOLN3, MLC1, MMD, NALCN, NHERF2, NNAT, NOX1, OPN4, ORAI1, OTOP1, OTOP2, OTOP3, P2RX1, P2RX2, P2RX3, P2RX4, P2RX5, P2RX6, P2RX7, P2RY2, P2RY6, PACS2, PANX1, PANX2, PANX3, PIEZO2, PKD1, PKD1L1, PKD1L2, PKD1L3, PKD2, PKD2L1
PKD2L2, PKDREJ, PLLP, PLP2, PPP1R9B, PPP5C, PRKCE, SCN10A, SCN11A, SCN1A, SCN1B, SCN2A, SCN2B, SCN3A, SCN3B, SCN4A, SCN4B, SCN5A, SCN7A, SCN8A, SCN9A, SCNN1A, SCNN1B, SCNN1D, SCNN1G, SIGMAR1, SLC26A1, SLC26A6, SLC26A9, SLC9C1, STAC, STOM, STOML1, STOML3, TM9SF2, TMC1, TMC2, TMC3, TMC4, TMC5, TMC6, TMC7, TMC8, TMEM120A, TMEM120B, TMEM150C, TMEM37, TMEM63A, TMEM63B, TMEM63C
TRPA1, TRPC1, TRPC3, TRPC4, TRPC5, TRPC6, TRPC7, TRPM1, TRPM2, TRPM3, TRPM4, TRPM5, TRPM6, TRPM7, TRPM8, TRPV1, TRPV2, TRPV3, TRPV4, TRPV5, TRPV6, TTYH1, TTYH2, TTYH3, UCP1, WNK4, ZACN

Category: ion channel